rosin
Homo sapiens, Comparative Toxicogenomics Database, MeSH C013893

Effects on cell and tissue processes:
- rosin results in decreased cell growth, in Jurkat Cells (PMID 28189478)
